Alternative fates of a GAA•TTC tract-associated DSB results in deletions (left side of the figure) or point mutations (right side of the figure) of the URA3 reporter gene
Genomic deletions and point mutations induced in Saccharomyces cerevisiae by the trinucleotide repeats (GAA•TTC) associated with Friedreich’s ataxia. Wei Tang, et al. DNA Repair (Amst). ;12(1):10-17. PMC3534863, F7

Alternative fates of a GAA•TTC tract-associated DSB results in deletions (left side of the figure) or point mutations (right side of the figure) of the URA3 reporter gene. We suggest that the initiating event in mutagenesis is a DSB in G1- or G0-phase cells. The broken ends are processed 5’ to 3’ with the processing complex indicated by a black circle. In this figure, processing extends into the URA3 reporter gene. One possible fate of the broken ends is to be replicated (left side of figure) resulting in two broken chromatids. If the broken ends are rejoined by NHEJ and segregated into daughter cells, one daughter would have an ura3 gene whereas the other daughter would have a deletion of sequences that are centromere-distal to the tract. Only the strain with the ura3 deletion would be 5-FOAR. In the alternative pathway, the broken ends, following processing, reanneal within the GAA•TTC tract. We suggest that the resulting single-stranded gap is filled in by the error-prone DNA polymerase zeta. This error-prone synthesis could result in a mutation inserted within URA3 in one strand of the duplex (shown by the arrow and horizontal line). Replicative synthesis would result in one daughter cell with an ura3 point mutation and daughter with the wild-type URA3 gene.

Candidate Homo sapiens genes, from OCR of the figure and alias matching: GAA, RASA1, RGS6, ERVK-9, ERVK-11, ERVK-19, PSMA5, AP5Z1
